Pathway figure: MiR-126 can inhibit the PI3K signaling pathway, promote M1 macrophage polarization, and suppress the activation of FAK and Rac-1, thus accelerating the progression of UUO
Paper: MiR-126 accelerates renal injury induced by UUO via inhibition PI3K/ IRS-1/ FAK signaling induced M2 polarization and endocytosis in macrophages. Xu Luo, et al. Sci Rep. 2024;14(NA). PMC11525935, F7
Text mining of the figure suggests these Homo sapiens genes: IRS1, CD163, MMP9

Caption: MiR-126 can inhibit the PI3K signaling pathway, promote M1 macrophage polarization, and suppress the activation of FAK and Rac-1, thus accelerating the progression of UUO. Adobe Photoshop 2022(Adobe Systems, USA)
